Transferred to 5.6.2.2
EC 5.99.1.3
Class: Isomerases > Other isomerases > Sole sub-subclass for isomerases that do not belong in the other subclasses

Comment:
- Transferred entry: DNA topoisomerase (ATP-hydrolysing). Now EC 5.6.2.2, DNA topoisomerase (ATP-hydrolysing)

History:
- EC 5.99.1.3 created 1984, deleted 2018
